Decrease, Cell proliferation leads to Decrease, facial prominence outgrowth
Key event relationship 2724, AOP-Wiki
Upstream event: Decrease, Cell proliferation
Downstream event: Decrease, facial prominence outgrowth

Taxa (evidence): mouse (high)
Life stages: Embryo (high)
Sex: Unspecific

Part of:
- Antagonism of Smoothened receptor leading to orofacial clefting (AOP 460)
- Decrease, GLI1/2 target gene expression leads to orofacial clefting (AOP 491)

Description:
SHH is a mitogen that regulates cell proliferation during development. SHH regulation of proliferation works at least in part through regulation of cyclin D1 (ccnd 1) and cyclin D2 (Ccnd 2) (Kenney and Rowitch 2000, Ishibashi and McMahon 2002, Lobjois, Benazeraf et al. 2004, Mill, Mo et al. 2005, Hu, Mo et al. 2006). The regulation of ccnd 1 and ccnd 2 by SHH is not fully understood but is believed to be in part by regulation via SHH signaling and its signaling to SHH secondary messengers, namely the fibroblast growth factor family. A network of reciprocal growth factor signaling between the epithelium and mesenchyme is required for proper growth and patterning of the early palatal shelves.
The development of the face occurs early in embryogenesis and involves precise coordination of multiple tissues. The oropharyngeal membrane appears early in the 4th week of gestation and gives rise to the frontonasal process and the 1st pharyngeal arch. The frontonasal process is derived from the neural crest and in turn gives rise to two medial nasal process and two lateral nasal processes that later fuse and form the intermaxillary process. The pharyngeal arch is derived from mesoderm and the neural crest. It gives rise to two mandibular process and two maxillary processes (Som and Naidich 2013). These processes are comprised of mesenchymal cells from neural crest migration and the craniopharyngeal ectoderm and are coated in an epithelium (Ferguson 1988). The upper lip is formed during weeks 5-7 when the maxillary processes grow towards the midline and fuse intermaxillary process that have formed the philtrum and columella (Warbrick 1960, Kim, Park et al. 2004). The palate develops between week 6-12 from a median palatine process and a pair of lateral palatine processes. The primary palate is formed from the posterior extension of the intermaxillary process. The lateral palatine processes arise as medial mesenchymal processes from both maxillary processes. These processes initially grow inferiorly until the tongue is pulled downwards by the elongation of the maxilla and mandible. Once above the tongue, the lateral processes grow medially until they make contact and fuse (Som and Naidich 2014). For normal facial development and growth coordinated multivariate signaling is required. For example, retinoic acid, BMP, FGF, and SHH signal together to control facial growth (Liu, Rooker et al. 2010). SHH is an important modulator of epithelial-mesenchyme interaction (EMi) during development. SHH has been shown to regulate growth and formation of the palatal shelves prior to elevation and fusion (Rice, Connor et al. 2006). During development, SHH ligand is secreted by the epithelium into the underlying mesenchyme. This causes a gradient of signaling where mesenchyme proximal to the epithelium is exposed to higher concentrations of SHH than more distal cells (Cohen, Kicheva et al. 2015). Disruption of SHH during critical windows of development is believed to work in an EMi dependent, but epithelial-mesenchyme transition (Emt) independent manner. OFCs caused by disruption to SHH are believed to be due to a reduction in epithelial induced proliferation and the subsequent decrease in tissue outgrowth and the failure of the facial processes to meet and fuse (Lipinski, Song et al. 2010, Heyne, Melberg et al. 2015).

Evidence collection:
Pubmed was used as the primary database for evidence collection. Searches are organized by the date and search terms used in the supplementary table. Search results were initially screened through review of the title and abstract for potential for data relating cellular proliferation and outgrowth. Each selected publication and its’ data were then examined to determine if support or lack thereof existed for this KER. Papers that did not show any data relating to this KER were discarded. The search terms used are organized below in Table 1.
Table 1: KER 2724 literature search organization

Biological plausibility:
The SHH pathway is well known to be associated with cellular proliferation and growth of the facial prominences. There is a high biological probability that disruption to proliferation of the facial prominences disrupts outgrowth.

Empirical evidence:
- In vitro
- None identified
- In vivo
- To investigate how SHH might regulate early pharyngeal arch (PA1) development SHH-/- embryos were generated. At E9.5, the mutant embryos were thinner with hypoplasia on PA1. Morphometrics of PA1 of mutant vs. control showed a significant decrease in size in the mutant (P<0.05) for both the dorsal-ventral and the anteroposterior axis. Hypoplasia was quantified using a Pax3-Cre/R26R transgenic mouse line marked with LacZ and stained with X-gal (Yamagishi, Yamagishi et al. 2006).
- SHH expressed in thickened palatal epithelium prior to palatal shelf outgrowth (E13.0-14.5) (Rice, Connor et al. 2006)
- Using Wnt1-Cre;Smon/c embryos, a significant decrease in the growth of the mandibular arch in both the proximodistal and dorsoventral (D-V) axes. This supports that observation that the wild type, but not the mutants undergo rapid growth in the D-V axis around E11.5 (Jeong, Mao et al. 2004).
- SHH is expressed in oral epithelium and shown as a key signal for palatal shelf outgrowth in explant culture (Lan and Jiang 2009)

Uncertainties and inconsistencies:
The regulation of proliferation by SHH has been shown but questions to the exact mechanism of regulation remain. Evidence exists that there is likely an intermediate between SHH and regulation of ccnd 1 and ccnd 2. Some evidence exists that the intermediate could be a member(s) of the Fgf family. The relationship between a decrease in cellular proliferation and a decrease in outgrowth is plausible and data is shown that supports that disruption of the SHH pathway leads to decrease in palatal outgrowth. Further studies are needed to further out understanding of the regulation of proliferation by SHH and its subsequent impact on outgrowth of the facial prominences.

Quantitative understanding:
The quantitative understanding of this relationship is low. No studies were found to exist to address dose response or time-scale data. Further work is needed to address these questions and create a better understanding of this relationship

Taxonomic applicability:
The relationship between a decrease in cellular proliferation and a decrease in outgrowth has been demonstrated in both mouse and chick models. The relationship is biologically plausible in human, but to date no specific experiments have addressed this question.

References:
en, M., A. Kicheva, A. Ribeiro, R. Blassberg, K. M. Page, C. P. Barnes and J. Briscoe (2015). "Ptch1 and Gli regulate Shh signalling dynamics via multiple mechanisms." Nature Communications 6(1): 6709.
Ferguson, M. W. (1988). "Palate development." Development 103 Suppl: 41-60.
Heyne, G. W., C. G. Melberg, P. Doroodchi, K. F. Parins, H. W. Kietzman, J. L. Everson, L. J. Ansen-Wilson and R. J. Lipinski (2015). "Definition of critical periods for Hedgehog pathway antagonist-induced holoprosencephaly, cleft lip, and cleft palate." PLoS One 10(3): e0120517.
Hu, M. C., R. Mo, S. Bhella, C. W. Wilson, P. T. Chuang, C. C. Hui and N. D. Rosenblum (2006). "GLI3-dependent transcriptional repression of Gli1, Gli2 and kidney patterning genes disrupts renal morphogenesis." Development 133(3): 569-578.
Ishibashi, M. and A. P. McMahon (2002). "A sonic hedgehog-dependent signaling relay regulates growth of diencephalic and mesencephalic primordia in the early mouse embryo." Development 129(20): 4807-4819.
Jeong, J., J. Mao, T. Tenzen, A. H. Kottmann and A. P. McMahon (2004). "Hedgehog signaling in the neural crest cells regulates the patterning and growth of facial primordia." Genes Dev 18(8): 937-951.
Kenney, A. M. and D. H. Rowitch (2000). "Sonic hedgehog promotes G(1) cyclin expression and sustained cell cycle progression in mammalian neuronal precursors." Mol Cell Biol 20(23): 9055-9067.
Kim, C. H., H. W. Park, K. Kim and J. H. Yoon (2004). "Early development of the nose in human embryos: a stereomicroscopic and histologic analysis." Laryngoscope 114(10): 1791-1800.
Lan, Y. and R. Jiang (2009). "Sonic hedgehog signaling regulates reciprocal epithelial-mesenchymal interactions controlling palatal outgrowth." Development 136(8): 1387-1396.
Lipinski, R. J., C. Song, K. K. Sulik, J. L. Everson, J. J. Gipp, D. Yan, W. Bushman and I. J. Rowland (2010). "Cleft lip and palate results from Hedgehog signaling antagonism in the mouse: Phenotypic characterization and clinical implications." Birth Defects Res A Clin Mol Teratol 88(4): 232-240.
Liu, B., S. M. Rooker and J. A. Helms (2010). "Molecular control of facial morphology." Semin Cell Dev Biol 21(3): 309-313.
Lobjois, V., B. Benazeraf, N. Bertrand, F. Medevielle and F. Pituello (2004). "Specific regulation of cyclins D1 and D2 by FGF and Shh signaling coordinates cell cycle progression, patterning, and differentiation during early steps of spinal cord development." Dev Biol 273(2): 195-209.
Mill, P., R. Mo, M. C. Hu, L. Dagnino, N. D. Rosenblum and C. C. Hui (2005). "Shh controls epithelial proliferation via independent pathways that converge on N-Myc." Dev Cell 9(2): 293-303.
Rice, R., E. Connor and D. P. C. Rice (2006). "Expression patterns of Hedgehog signalling pathway members during mouse palate development." Gene Expression Patterns 6(2): 206-212.
Som, P. M. and T. P. Naidich (2013). "Illustrated review of the embryology and development of the facial region, part 1: Early face and lateral nasal cavities." AJNR Am J Neuroradiol 34(12): 2233-2240.
Som, P. M. and T. P. Naidich (2014). "Illustrated review of the embryology and development of the facial region, part 2: Late development of the fetal face and changes in the face from the newborn to adulthood." AJNR Am J Neuroradiol 35(1): 10-18.
Warbrick, J. G. (1960). "The early development of the nasal cavity and upper lip in the human embryo." J Anat 94(Pt 3): 351-362.
Yamagishi, C., H. Yamagishi, J. Maeda, T. Tsuchihashi, K. Ivey, T. Hu and D. Srivastava (2006). "Sonic Hedgehog Is Essential for First Pharyngeal Arch Development." Pediatric Research 59(3): 349-354.